Curated chemical-gene interactions, Comparative Toxicogenomics Database
Organism: Macrophthalmus japonicus

The compound results in increased expression of mRNA:
- MAPK14 (PMID 32825142)

Compound: irgarol 1051 (MeSH C103341)
